RBM28
Organism: Homo sapiens

Complexes listed under this subunit:
HT_DM_Cluster240: TOP1, HABP4, SERBP1, TOP1MT, RBM28 [Compleat; PMID 22036573]